NOT5 (SGD:S000006276)
GO-CAM causal activity model. Organism: Saccharomyces cerevisiae S288C.

Annotated activities:
- NOT5 acts in deadenylation-dependent decapping of nuclear-transcribed mRNA [PMID 26952104]
- NOT5 acts in positive regulation of transcription elongation by RNA polymerase II [PMID 21406554]
- NOT5 acts in protein ubiquitination (input EGD2) [PMID 16926149]
- NOT5 acts in transcription elongation by RNA polymerase II [PMID 11404327]
- NOT5 acts in nuclear-transcribed mRNA poly(A) tail shortening [PMID 11889048]
- NOT5 acts in deadenylation-independent decapping of nuclear-transcribed mRNA [PMID 15706350]
- NOT5 has protein binding; input PAT1 [PMID 26952104]
Other statements:
- NOT5 (located in cytoplasm) [PMID 11889048]
- NOT5 (part of CCR4-NOT core complex) [PMID 10490603]